Ameliorative Effects of Osthole on Experimental Renal Fibrosis in vivo and in vitro by Inhibiting IL-11/ERK1/2 Signaling
Ameliorative Effects of Osthole on Experimental Renal Fibrosis in vivo and in vitro by Inhibiting IL-11/ERK1/2 Signaling. Fan Wu, et al. Front Pharmacol. 2021;12:646331. PMC8155534, F6

The putative mechanism of osthole’s ameliorative effects on renal fibrosis. In the progression of renal fibrosis, activated TGF-β signaling promotes the transcription of fibrogenic genes, like α-SMA, collagen I, fibronectin, IL-11, etc., by transcription factor Smad2/3 nuclear translocation. Meanwhile, the increased IL-11 may also enhance fibrosis proteins translation via activating IL-11/ERK1/2 signaling pathway. These processes eventually contribute to ECM deposition and fibrosis. In this study, we found that osthole has a previously unrecognized role in inhibiting IL-11/ERK1/2 signaling pathway. On the one hand, osthole can inhibit the activation of TGF-β/Smad2/3 signaling, then reducing the transcription of fibrogenic genes, and thereby ameliorating fibrosis. In this process, IL-11/ERK1/2 signaling pathway is also inhibited due to IL-11 is one of the target genes of TGF-β/Smad2/3 signaling. On the other hand, osthole can directly inhibit IL-11/ERK1/2 signaling pathway independent of TGF-β1 signaling, then decreasing the translation of fibrosis proteins, finally ameliorating fibrosis. In summary, our work demonstrated that the antifibrogenic effect of osthole is not only mediated by TGF-β/Smad2/3 signaling, but also directly mediated by IL-11/ERK1/2 signaling pathway independent of TGF-β1 signaling.

Automatic matches of the figure's words to Homo sapiens gene names (unchecked): SMAD3, SMAD2, IL11RA
